Hepatic fibrogenesis
Mechanisms of fibrogenesis in liver cirrhosis: The molecular aspects of epithelial-mesenchymal transition. Sun-Jae Lee, et al. World J Hepatol. 2014 Apr 27;6(4):207-216. PMC4009476, Figure 1

Mechanisms of hepatic fibrogenesis. A: The proposed sources of hepatic myofibroblasts: Resident cells (hepatic stellate cells and portal fibroblasts); bone marrow-derived mesenchymal cells, and EMT from hepatocytes and cholangiocytes. Different insults initiate inflammation and then cause hepatocyte stellate cells activation and hepatocyte and biliary cell damage, necrosis and EMT. Continuous insults will shift those EMT-like cells to complete EMT cells and finally myofibroblasts, the main producer of extracellular matrix, which may be one of the main causes of an early loss of regenerative capacity. A similar process also occurs in biliary cells. Some cytokines play an important role to affect the adjacent cells and promote EMTs, such as TGF-β1 (B); B: Schematic presentation of the major intracellular signal transduction pathways of TGF-β1 in liver fibrosis. TGF-β1 is a chief inducer of the EMT process, and p-Smad2/3, p38 MAPK and ILK function as mediators of the intracellular signaling pathway. TGF-β1 signals via heteromeric transmembrane complexes of type I and type II receptors that are endowed with intrinsic serine/threonine kinase activity (ALK activin receptor-like kinase). Upon type-II-mediated phosphorylation of the type I receptor, the activated type I receptor initiates intracellular signalling by phosphorylating receptor regulated-Smad2 and Smad3. Activated Smads form heteromeric complexes with Smad4 and these complexes accumulate in the nucleus where they mediate transcriptional responses. p-Smad2/3: Phosphorylated-Smad2/3; MAPK: Mitogen-activated protein kinase; GSK-3β: Glycogen synthase kinase-3β; ILK: Integrin-linked kinase; TCF/LEF-1 complex: T cell factor/lymphoid enhancer-binding factor-1 complex; EMT: Epithelial-mesenchymal transition; TGF: Transforming growth factor.
